Relations of Homo sapiens IFNA14 in Comparative Toxicogenomics Database, through Pathway Commons
Gene-to-gene relations here were derived automatically, often by joining two papers through a shared chemical. They need not mean that one gene acts on the other.

IFNA14 is affected by 4,4'-sulfonyldiphenol [PMID 31601247]; 8'-apo-beta,psi-caroten-8'-al [PMID 17034753]; CGP 52608 [PMID 28238834]; aflatoxin B1 [PMID 27153756]; benzo[a]pyrene [PMID 27901495]; beta-carotene [PMID 17034753].
IFNA14 is in a complex with RORA.